MNXR104082: Rubredoxin oxygen reductase

Reaction: 4 Rubredoxin oxidized + 2 H2O = 4 Rubredoxin reduced + O2
Not balanced or not checked.
Compounds:
- Rubredoxin oxidized (MNXM147609; biggM:rdxo)
- H2O (WATER; mnx:WATER), H2O, charge 0, SMILES [H]O[H]
- Rubredoxin reduced (MNXM147610; biggM:rdxr)
- O2 (MNXM735438; chebi:15379), O2, charge 0, SMILES O=O

The same reaction in each source database:
- BiGG ROO (Rubredoxin oxygen reductase): 2 H2O H2O + 4 Rubredoxin oxidized = 4 H+ + O2 O2 + 4 Rubredoxin reduced
